Curated chemical-gene interactions, Comparative Toxicogenomics Database
Organism: Mus musculus

The compound results in decreased expression of mRNA:
- Myb (PMID 11923217)

Compound: WEB 2086 (MeSH C052518)
